Possible Homo sapiens genes, matched automatically to the figure's text: CCNDBP1, CP, EMSY, HOXB13, FLOT1, DNMT3B, ALK, KDELR2, BCL2, GAS2L3, NAF1, MDM2, SDCBP, SMARCB1, CDK1, XPC, ITPR1, RNF111, JAK1, LYN, FOXA1, IL6ST, CD58, HNF1B, MECOM, MAML3, KRT19, RBM38, TWIST2, CCND1, SKI, HADHA, KRT18, CDKN1A, ZEB2, HADHB, ALOX5, FPR2, SP1, BCL2L2, IL2, MAPK1, BHLHE40, ADRA1B, NFATC1, NR3C1, GRIN1, RAD21, RPS6KA2, CD40LG, GPR65, SCNN1A, STK39

Caption: . Ingenuity pathway analysis of DM CpGs after 4 cycles of NCT treatment among (a) responders and (b) non-responders.
Paper: Genome-wide DNA methylation signatures to predict pathologic complete response from combined neoadjuvant chemotherapy with bevacizumab in breast cancer. Ping-Ching Hsu, et al. PLoS One. 2020;15(4):e0230248. PMC7162481, F4
Pathway figure: Genome-wide DNA methylation signatures to predict pathologic complete response from combined neoadjuvant chemotherapy with bevacizumab in breast cancer
